enabled by ap4s1 Drer
GO-CAM causal activity model. Organism: Danio rerio.
Gene products: ap4s1

Activities:
1. activity of ap4s1 [mutant phenotype: PMID 32216065]
   part of: neurogenesis [PMID 32216065]
2. activity of ap4s1 [mutant phenotype: PMID 32216065]
   part of: central nervous system neuron axonogenesis [PMID 32216065]